(R)-2,3-Dihydroxy-3-methylpentanoate
KEGG compound C06007
Also called: (R)-2,3-Dihydroxy-3-methylvalerate; (2R,3R)-2,3-Dihydroxy-3-methylpentanoate; (2R,3R)-2,3-Dihydroxy-3-methylpentanoic acid

[Properties]
Formula: C6H12O4
Exact mass: 148.0736
Mol weight: 148.16

[Reactions]
(R)-2,3-Dihydroxy-3-methylpentanoate + NADP+ <=> (R)-3-Hydroxy-3-methyl-2-oxopentanoate + NADPH + H+ (R05068, EC 1.1.1.86)
(R)-2,3-Dihydroxy-3-methylpentanoate <=> (S)-3-Methyl-2-oxopentanoic acid + H2O (R05070, EC 4.2.1.9)

[Pathways]
Valine, leucine and isoleucine biosynthesis (map00290)
Metabolic pathways (map01100)
Biosynthesis of secondary metabolites (map01110)
2-Oxocarboxylic acid metabolism (map01210)
Biosynthesis of amino acids (map01230)

[Modules]
Valine/isoleucine biosynthesis, pyruvate => valine / 2-oxobutanoate => isoleucine (M00019)
Isoleucine biosynthesis, threonine => 2-oxobutanoate => isoleucine (M00570)

[Classification]
Lipids > FA  Fatty acyls > FA01 Fatty Acids and Conjugates > FA0105 Hydroxy fatty acids

[Cross-references]
PubChem: 8280
ChEBI: 27512 49258
LIPIDMAPS: LMFA01050452
PDB-CCD: DMV[PDBj]
J-GLOBAL: J2.760.883C
